Pathway figure: Inhibition of LINE-1 retrotransposition by the SLX4com prevents pro-inflammatory signaling
Paper: Upregulated LINE-1 Activity in the Fanconi Anemia Cancer Susceptibility Syndrome Leads to Spontaneous Pro-inflammatory Cytokine Production. Christelle Brégnard, et al. EBioMedicine. 2016 Jun;8:184-194. PMC4919473, F7
Automatic matches of the figure's words to Homo sapiens gene names (unchecked): SLX4, MUS81, EME1
Automatic matches of the figure's words to Mus musculus gene names (unchecked): Slx4, Mus81, Eme1

Caption: Inhibition of LINE-1 retrotransposition by the SLX4com prevents pro-inflammatory signaling. (A) The SLX4com inhibits LINE-1 retrotransposition by preventing accumulation of reverse transcribed LINE-1 DNA. LINE-1-derived DNA are likely subsequently degraded. (B) In the absence of the SLX4com, by-products of LINE-1 reverse-transcription accumulate in the cytoplasm. These are recognized by the cGAS-STING pathway to activate pro-inflammatory signaling. Grey lines represents: LINE-1 RNA; green lines: LINE-1 reverse-transcribed DNA.
